Organism: Homo sapiens
Source: OmniPath curated transcription factor targets

Targets, with the resources that list them (9):
- DDC (dopa decarboxylase): CollecTRI, DoRothEA, ExTRI, TRRUST; PMID 11311976, 14741405, 9602135
- NKX2-1 (NK2 homeobox 1): CollecTRI, DoRothEA, TRRUST; PMID 23358112
- MITF (melanocyte inducing transcription factor): CollecTRI, DoRothEA, ExTRI, NTNU.Curated, SIGNOR, TRRUST; PMID 18628967, 18829533, 22290434, 24062982
- FABP7 (fatty acid binding protein 7): CollecTRI, DoRothEA, ExTRI, TRRUST; PMID 21771320
- GNRH1 (gonadotropin releasing hormone 1): CollecTRI, DoRothEA, JASPAR, RegNetwork, SIGNOR, TRED, TRRUST; PMID 11875100
- FOXP2 (forkhead box P2): CollecTRI, DoRothEA, TRRUST; PMID 23197593
- CDH13 (cadherin 13): CollecTRI, DoRothEA, ExTRI, TRRUST; PMID 23069940
- PAX3 (paired box 3): CollecTRI, DoRothEA, ExTRI, GEREDB, TRRUST; PMID 15465489, 16179863, 22290434
- PDE5A (phosphodiesterase 5A): CollecTRI, DoRothEA, TRRUST; PMID 21215707

Transcription factor: POU3F2 (POU class 3 homeobox 2)
